[NiFe] hydrogenase maturation in Bradyrhizobium diazoefficiens (strain JCM 10833 / BCRC 13528 / IAM 13628 / NBRC 14792 / USDA 110)

Class: Protein modification

Member: Hydrogenase maturation factor HypD1, gene hypD1 (blr1736), UniProt Q9ANP1
  Cofactors: [4Fe-4S] cluster
  Function: Involved in the maturation of [NiFe] hydrogenases. Involved in the biosynthesis of the Fe(CN)(2)CO cofactor.
  Evidence for the pathway: by similarity
Member: Hydrogenase maturation factor HypD2, gene hypD2 (bll6928), UniProt P31904
  Cofactors: [4Fe-4S] cluster
  Function: Involved in the maturation of [NiFe] hydrogenases. Involved in the biosynthesis of the Fe(CN)(2)CO cofactor.
  Evidence for the pathway: by similarity
Member: Carbamoyl dehydratase HypE, gene hypE (bll6927), UniProt P31906, EC 4.2.1.-
  C-terminal S-carboxamide-L-cysteinyl-[HypE protein] + ATP = C-terminal S-cyanate-L-cysteinyl-[HypE protein] + ADP + phosphate + H(+) [RHEA:55644]
  Evidence for the pathway: by similarity
